Vehicle Emissions (part 13 of 15)
Homo sapiens, Comparative Toxicogenomics Database, MeSH D001335

- [Vehicle Emissions results in increased abundance of Particulate Matter] which results in decreased expression of WWC2 mRNA (PMID 36877189)
- [Vehicle Emissions results in increased abundance of Particulate Matter] which results in decreased expression of and results in decreased stability of WWTR1 protein (PMID 37832483)
- [Allergens co-treated with Vehicle Emissions] results in increased expression of XBP1 mRNA (PMID 27283384)
- oxidized-L-alpha-1-palmitoyl-2-arachidonoyl-sn-glycero-3-phosphorylcholine promotes the reaction [Vehicle Emissions affects the expression of XBP1 mRNA] (PMID 17655762)
- Vehicle Emissions promotes the reaction [oxidized-L-alpha-1-palmitoyl-2-arachidonoyl-sn-glycero-3-phosphorylcholine affects the expression of XBP1 mRNA] (PMID 17655762)
- [Vehicle Emissions results in increased abundance of Particulate Matter] which results in decreased expression of XKR8 mRNA (PMID 36877189)
- XPO5 gene SNP affects the susceptibility to Vehicle Emissions (PMID 26724585)
- [Vehicle Emissions results in increased abundance of Particulate Matter] which results in increased expression of XRCC1 mRNA (PMID 36877189)
- [Vehicle Emissions results in increased abundance of Particulate Matter] which results in increased expression of XRCC3 mRNA (PMID 36877189)
- [Vehicle Emissions results in increased abundance of Particulate Matter] which results in decreased phosphorylation of YAP1 protein (PMID 34852269)
- oxidized-L-alpha-1-palmitoyl-2-arachidonoyl-sn-glycero-3-phosphorylcholine promotes the reaction [Vehicle Emissions affects the expression of YARS1 mRNA] (PMID 17655762)
- Vehicle Emissions promotes the reaction [oxidized-L-alpha-1-palmitoyl-2-arachidonoyl-sn-glycero-3-phosphorylcholine affects the expression of YARS1 mRNA] (PMID 17655762)
- [Vehicle Emissions results in increased abundance of Particulate Matter] which results in increased expression of YWHAZ mRNA (PMID 36877189)
- [Vehicle Emissions results in increased abundance of Particulate Matter] which results in decreased expression of YY1AP1 mRNA (PMID 36877189)
- [Allergens co-treated with Vehicle Emissions] results in increased expression of ZAP70 mRNA (PMID 27283384)
- [Vehicle Emissions results in increased abundance of Particulate Matter] which results in increased expression of ZBED1 mRNA (PMID 36877189)
- [Vehicle Emissions results in increased abundance of Particulate Matter] which results in increased expression of ZBED5 mRNA (PMID 36877189)
- [Air Pollutants, Occupational results in increased abundance of Vehicle Emissions] which results in increased expression of ZBTB14 mRNA (PMID 27809917)
- [Vehicle Emissions results in increased abundance of Particulate Matter] which results in increased expression of ZBTB14 mRNA (PMID 36877189)
- [Vehicle Emissions results in increased abundance of Particulate Matter] which results in increased expression of ZBTB18 mRNA (PMID 36877189)
- 2-methyl-2H-pyrazole-3-carboxylic acid (2-methyl-4-o-tolylazophenyl)amide inhibits the reaction [Vehicle Emissions results in decreased expression of ZBTB26 mRNA] (PMID 28655636)
- [Vehicle Emissions results in increased abundance of Particulate Matter] which results in increased expression of ZBTB46 mRNA (PMID 36877189)
- 2-methyl-2H-pyrazole-3-carboxylic acid (2-methyl-4-o-tolylazophenyl)amide inhibits the reaction [Vehicle Emissions results in decreased expression of ZBTB8OS mRNA] (PMID 28655636)
- [Vehicle Emissions results in increased abundance of Particulate Matter] which results in increased expression of ZC3H12C mRNA (PMID 36877189)
- [Vehicle Emissions results in increased abundance of Particulate Matter] which results in decreased expression of ZC3HAV1 mRNA (PMID 36877189)
- 2-methyl-2H-pyrazole-3-carboxylic acid (2-methyl-4-o-tolylazophenyl)amide inhibits the reaction [Vehicle Emissions results in decreased expression of ZCCHC7 mRNA] (PMID 28655636)
- [Vehicle Emissions results in increased abundance of Particulate Matter] which results in increased expression of ZDBF2 mRNA (PMID 36877189)
- [Vehicle Emissions results in increased abundance of Particulate Matter] which results in decreased expression of ZDHHC18 mRNA (PMID 36877189)
- [Vehicle Emissions results in increased abundance of Particulate Matter] which results in increased expression of ZDHHC8 mRNA (PMID 36877189)
- [Vehicle Emissions results in increased abundance of Particulate Matter] which results in increased expression of ZEB1 mRNA (PMID 30010986)
- [Vehicle Emissions results in increased abundance of Particulate Matter] which results in increased expression of ZFAND6 mRNA (PMID 36877189)
- [Vehicle Emissions results in increased abundance of Particulate Matter] which results in increased expression of ZFAT mRNA (PMID 36877189)
- [Vehicle Emissions results in increased abundance of Particulate Matter] which results in increased expression of ZFY mRNA (PMID 36877189)
- [Vehicle Emissions results in increased abundance of Particulate Matter] which results in increased expression of ZIK1 mRNA (PMID 36877189)
- [Vehicle Emissions results in increased abundance of Particulate Matter] which results in increased expression of ZMYM6 mRNA (PMID 36877189)
- [Vehicle Emissions results in increased abundance of Particulate Matter] which results in increased expression of ZMYND11 mRNA (PMID 36877189)
- [Vehicle Emissions results in increased abundance of Particulate Matter] which affects the expression of ZNF18 mRNA (PMID 36877189)
- [Vehicle Emissions results in increased abundance of Particulate Matter] which results in increased expression of ZNF195 mRNA (PMID 36877189)
- [Vehicle Emissions results in increased abundance of Particulate Matter] which results in decreased expression of ZNF215 mRNA (PMID 36877189)
- 2-methyl-2H-pyrazole-3-carboxylic acid (2-methyl-4-o-tolylazophenyl)amide inhibits the reaction [Vehicle Emissions results in increased expression of ZNF221 mRNA] (PMID 28655636)
- [Vehicle Emissions results in increased abundance of Particulate Matter] which results in increased expression of ZNF221 mRNA (PMID 36877189)
- [Vehicle Emissions results in increased abundance of Particulate Matter] which results in increased expression of ZNF227 mRNA (PMID 36877189)
- 2-methyl-2H-pyrazole-3-carboxylic acid (2-methyl-4-o-tolylazophenyl)amide inhibits the reaction [Vehicle Emissions results in increased expression of ZNF23 mRNA] (PMID 28655636)
- 2-methyl-2H-pyrazole-3-carboxylic acid (2-methyl-4-o-tolylazophenyl)amide inhibits the reaction [Vehicle Emissions results in decreased expression of ZNF254 mRNA] (PMID 28655636)
- [Vehicle Emissions results in increased abundance of Particulate Matter] which results in increased expression of ZNF266 mRNA (PMID 36877189)
- [Vehicle Emissions results in increased abundance of Particulate Matter] which results in increased expression of ZNF274 mRNA (PMID 36877189)
- [Vehicle Emissions results in increased abundance of Particulate Matter] which results in decreased expression of ZNF275 mRNA (PMID 36877189)
- [Vehicle Emissions results in increased abundance of Particulate Matter] which results in decreased expression of ZNF281 mRNA (PMID 36877189)
- 2-methyl-2H-pyrazole-3-carboxylic acid (2-methyl-4-o-tolylazophenyl)amide inhibits the reaction [Vehicle Emissions results in decreased expression of ZNF317 mRNA] (PMID 28655636)
- [Vehicle Emissions results in increased abundance of Particulate Matter] which results in increased expression of ZNF320 mRNA (PMID 36877189)
- 2-methyl-2H-pyrazole-3-carboxylic acid (2-methyl-4-o-tolylazophenyl)amide inhibits the reaction [Vehicle Emissions results in decreased expression of ZNF321P mRNA] (PMID 28655636)
- 2-methyl-2H-pyrazole-3-carboxylic acid (2-methyl-4-o-tolylazophenyl)amide inhibits the reaction [Vehicle Emissions results in increased expression of ZNF337-AS1 mRNA] (PMID 28655636)
- [[Vehicle Emissions results in increased abundance of Particulate Matter] which co-treated with Allergens] results in increased expression of ZNF41 mRNA (PMID 38851342)
- [Vehicle Emissions results in increased abundance of Particulate Matter] which results in increased expression of ZNF43 mRNA (PMID 36877189)
- [Vehicle Emissions results in increased abundance of Particulate Matter] which results in decreased expression of ZNF432 mRNA (PMID 36877189)
- [Vehicle Emissions results in increased abundance of Particulate Matter] which results in decreased expression of ZNF469 mRNA (PMID 36877189)
- 2-methyl-2H-pyrazole-3-carboxylic acid (2-methyl-4-o-tolylazophenyl)amide inhibits the reaction [Vehicle Emissions results in increased expression of ZNF484 mRNA] (PMID 28655636)
- [Vehicle Emissions results in increased abundance of Particulate Matter] which results in decreased expression of ZNF513 mRNA (PMID 36877189)
- 2-methyl-2H-pyrazole-3-carboxylic acid (2-methyl-4-o-tolylazophenyl)amide inhibits the reaction [Vehicle Emissions results in increased expression of ZNF529-AS1 mRNA] (PMID 28655636)
- [Vehicle Emissions results in increased abundance of Particulate Matter] which results in increased expression of ZNF561 mRNA (PMID 36877189)
- [Air Pollutants, Occupational results in increased abundance of Vehicle Emissions] which results in increased expression of ZNF589 mRNA (PMID 27809917)
- [Vehicle Emissions results in increased abundance of Particulate Matter] which results in increased expression of ZNF615 mRNA (PMID 36877189)
- [Vehicle Emissions results in increased abundance of Particulate Matter] which results in increased expression of ZNF639 mRNA (PMID 36877189)
- [[Vehicle Emissions results in increased abundance of Particulate Matter] which co-treated with Allergens] results in increased expression of ZNF648 mRNA (PMID 38851342)
- [Vehicle Emissions results in increased abundance of Particulate Matter] which results in increased expression of ZNF655 mRNA (PMID 36877189)
- [Vehicle Emissions results in increased abundance of Particulate Matter] which results in decreased expression of ZNF668 mRNA (PMID 36877189)
- [Vehicle Emissions results in increased abundance of Particulate Matter] which results in increased expression of ZNF678 mRNA (PMID 36877189)
- [Vehicle Emissions results in increased abundance of Particulate Matter] which results in decreased expression of ZNF687 mRNA (PMID 36877189)
- 2-methyl-2H-pyrazole-3-carboxylic acid (2-methyl-4-o-tolylazophenyl)amide inhibits the reaction [Vehicle Emissions results in decreased expression of ZNF714 mRNA] (PMID 28655636)
- [Vehicle Emissions results in increased abundance of Particulate Matter] which results in increased expression of ZNF780A mRNA (PMID 36877189)
- [Vehicle Emissions results in increased abundance of Particulate Matter] which results in decreased expression of ZNF821 mRNA (PMID 36877189)
- [Vehicle Emissions results in increased abundance of Particulate Matter] which results in decreased expression of ZNF827 mRNA (PMID 36877189)
- [Vehicle Emissions results in increased abundance of Particulate Matter] which results in increased expression of ZNF837 mRNA (PMID 36877189)
- 2-methyl-2H-pyrazole-3-carboxylic acid (2-methyl-4-o-tolylazophenyl)amide inhibits the reaction [Vehicle Emissions results in decreased expression of ZNG1E mRNA] (PMID 28655636)
- [Vehicle Emissions results in increased abundance of Particulate Matter] which results in increased expression of ZSCAN21 mRNA (PMID 36877189)
- [[Vehicle Emissions results in increased abundance of Particulate Matter] which co-treated with Allergens] results in increased expression of ZSWIM4 mRNA (PMID 38851342)
- 2-methyl-2H-pyrazole-3-carboxylic acid (2-methyl-4-o-tolylazophenyl)amide inhibits the reaction [Vehicle Emissions results in decreased expression of ZWILCH mRNA] (PMID 28655636)
- [Vehicle Emissions results in increased abundance of Particulate Matter] which results in increased expression of ZWINT mRNA (PMID 36877189)

Effects on cell and tissue processes:
- [Vehicle Emissions results in increased abundance of Particulate Matter] which results in increased 5-methylcytosine metabolic process, in Keratinocytes, Cell Line (PMID 31551408)
- [Vehicle Emissions results in increased abundance of Particulate Matter] which results in increased 5-methylcytosine metabolic process, in Foreskin, Epidermis, Keratinocytes, Cells, Cultured (PMID 31551408)
- [[Vehicle Emissions results in increased abundance of Particulate Matter] which results in increased 5-methylcytosine metabolic process] which results in increased abundance of 5-hydroxymethylcytosine, in Keratinocytes, Cell Line (PMID 31551408)
- [[Vehicle Emissions results in increased abundance of Particulate Matter] which results in increased 5-methylcytosine metabolic process] which results in increased abundance of 5-hydroxymethylcytosine, in Foreskin, Epidermis, Keratinocytes, Cells, Cultured (PMID 31551408)
- Oleic Acid promotes the reaction [[Vehicle Emissions results in increased abundance of Particulate Matter] which results in decreased aerobic respiration], in Hep G2 Cells, Mitochondria (PMID 31340670)
- [Vehicle Emissions results in increased abundance of Particulate Matter] promotes the reaction [Oleic Acid results in decreased aerobic respiration], in Hep G2 Cells, Mitochondria (PMID 31340670)
- [[Vehicle Emissions results in increased abundance of Particulate Matter] which co-treated with Oleic Acid] results in decreased aerobic respiration, in Hep G2 Cells (PMID 31340670)
- [Vehicle Emissions results in increased abundance of Particulate Matter] which results in decreased aerobic respiration, in Hep G2 Cells, Mitochondria (PMID 31340670)
- Curcumin inhibits the reaction [Vehicle Emissions results in decreased amino acid import], in HEK293 Cells (PMID 24113306)
- Vehicle Emissions results in decreased amino acid import, in HEK293 Cells (PMID 24113306)
- [[Vehicle Emissions results in increased abundance of Air Pollutants] which affects amino acid metabolic process] which results in decreased abundance of Cysteine, in Plasma (PMID 38136241)
- [[APP protein co-treated with PSEN1 protein mutant form] results in increased susceptibility to [Vehicle Emissions results in increased abundance of Particulate Matter]] which results in increased amyloid fibril formation, in Hippocampus (PMID 33971107)
- 1L-6-hydroxymethyl-chiro-inositol 2(R)-2-O-methyl-3-O-octadecylcarbonate inhibits the reaction [TXN protein inhibits the reaction [Vehicle Emissions results in increased apoptotic process]], in Lung, Epithelial Cells, Cell Line, Tumor (PMID 16298680)
- 1L-6-hydroxymethyl-chiro-inositol 2(R)-2-O-methyl-3-O-octadecylcarbonate promotes the reaction [Vehicle Emissions results in increased apoptotic process], in Lung, Epithelial Cells, Cell Line, Tumor (PMID 16298680)
- TXN protein inhibits the reaction [Vehicle Emissions results in increased apoptotic process], in Lung, Epithelial Cells, Cell Line, Tumor (PMID 16298680)
- [UBQLN1 protein results in decreased susceptibility to Vehicle Emissions] which results in decreased apoptotic process, in A549 Cells (PMID 28315615)
- Vehicle Emissions analog results in increased apoptotic process, in Lung, Epithelial Cells, Cell Line, Tumor (PMID 17680010)
- Vehicle Emissions analog results in increased apoptotic process, in Prostate, Cell Line, Tumor (PMID 25500124)
- [Vehicle Emissions results in increased abundance of Particulate Matter] which results in increased apoptotic process, in Bronchi, Epithelial Cells, Cell Line, Transformed (PMID 38156290)
- Vehicle Emissions results in increased apoptotic process, in Conjunctiva, Epithelial Cells, Cell Line (PMID 23722391)
- Vehicle Emissions results in increased apoptotic process, in Lung, Epithelial Cells, Cell Line, Tumor (PMID 16298680, 17680010)
- Vehicle Emissions results in increased apoptotic process, in Keratinocytes, Cell Line, Transformed (PMID 28189646)
- Vehicle Emissions results in increased apoptotic process, in Lung, Cell Line, Tumor (PMID 28189646)
- Vehicle Emissions results in increased apoptotic process, in Human Umbilical Vein Endothelial Cells, Cells, Cultured (PMID 29108743)
- NFE2L2 protein affects the reaction [Vehicle Emissions results in increased autophagy], in Lung, Cell Line (PMID 32111854)
- Vehicle Emissions results in increased autophagy, in Lung, Cell Line (PMID 32111854)
- Acetylcysteine inhibits the reaction [[Vehicle Emissions results in increased abundance of Particulate Matter] which results in increased beta-galactosidase activity], in Keratinocytes, Cell Line, Cytosol (PMID 31551408)
- Acetylcysteine inhibits the reaction [[Vehicle Emissions results in increased abundance of Particulate Matter] which results in increased beta-galactosidase activity], in Foreskin, Epidermis, Keratinocytes, Cells, Cultured, Cytosol (PMID 31551408)
- AHR protein affects the reaction [[Vehicle Emissions results in increased abundance of Particulate Matter] which results in increased beta-galactosidase activity], in Keratinocytes, Cell Line, Cytosol (PMID 31551408)
- AHR protein affects the reaction [[Vehicle Emissions results in increased abundance of Particulate Matter] which results in increased beta-galactosidase activity], in Foreskin, Epidermis, Keratinocytes, Cells, Cultured, Cytosol (PMID 31551408)
- Fish Oils inhibits the reaction [[Vehicle Emissions results in increased abundance of Particulate Matter] which results in increased beta-galactosidase activity], in Keratinocytes, Cell Line (PMID 30669248)
- KDM2A protein affects the reaction [[Vehicle Emissions results in increased abundance of Particulate Matter] which results in increased beta-galactosidase activity], in Keratinocytes, Cell Line, Cytosol (PMID 31551408)
- KDM2A protein affects the reaction [[Vehicle Emissions results in increased abundance of Particulate Matter] which results in increased beta-galactosidase activity], in Foreskin, Epidermis, Keratinocytes, Cells, Cultured, Cytosol (PMID 31551408)
- TET1 protein affects the reaction [[Vehicle Emissions results in increased abundance of Particulate Matter] which results in increased beta-galactosidase activity], in Keratinocytes, Cell Line, Cytosol (PMID 31551408)
- TET1 protein affects the reaction [[Vehicle Emissions results in increased abundance of Particulate Matter] which results in increased beta-galactosidase activity], in Foreskin, Epidermis, Keratinocytes, Cells, Cultured, Cytosol (PMID 31551408)
- [Vehicle Emissions results in increased abundance of Particulate Matter] which results in increased beta-galactosidase activity, in Keratinocytes, Cell Line, Cytosol (PMID 31551408)
- [Vehicle Emissions results in increased abundance of Particulate Matter] which results in increased beta-galactosidase activity, in Foreskin, Epidermis, Keratinocytes, Cells, Cultured, Cytosol (PMID 31551408)
- [Vehicle Emissions results in increased abundance of Particulate Matter] which results in increased beta-galactosidase activity, in Keratinocytes, Cell Line (PMID 30669248)
- Vehicle Emissions results in increased blood coagulation, fibrin clot formation, in Human Umbilical Vein Endothelial Cells (PMID 29378354)
- [Vehicle Emissions results in increased activity of TRPA1 protein] which results in increased calcium ion import, in HEK293 Cells (PMID 30945539)
- naringenin promotes the reaction [[Vehicle Emissions results in increased abundance of Particulate Matter] which results in increased cAMP biosynthetic process], in Lung, Cell Line, Tumor, Intracellular Space (PMID 31301536)
- Roflumilast promotes the reaction [[Vehicle Emissions results in increased abundance of Particulate Matter] which results in increased cAMP biosynthetic process], in Lung, Cell Line, Tumor, Intracellular Space (PMID 31301536)
- [Vehicle Emissions results in increased abundance of Particulate Matter] which results in increased cAMP biosynthetic process, in Lung, Cell Line, Tumor, Intracellular Space (PMID 31301536)
- Vehicle Emissions inhibits the reaction [[16,16-Dimethylprostaglandin E2 affects cAMP metabolic process] which results in increased abundance of Cyclic AMP], in Bronchi, Epithelial Cells, Cell Line, Transformed (PMID 39118833)
- Vehicle Emissions inhibits the reaction [[Colforsin affects cAMP metabolic process] which results in increased abundance of Cyclic AMP], in Bronchi, Epithelial Cells, Cell Line, Transformed (PMID 39118833)
- Vehicle Emissions inhibits the reaction [[Fenoterol affects cAMP metabolic process] which results in increased abundance of Cyclic AMP], in Bronchi, Epithelial Cells, Cell Line, Transformed (PMID 39118833)
- Vehicle Emissions affects cell chemotaxis, in Thyroid Gland, Cell Line, Tumor (PMID 38098751)
- Cisplatin promotes the reaction [Vehicle Emissions results in increased cell death], in HEK293 Cells (PMID 24113306)
- Curcumin inhibits the reaction [Cisplatin promotes the reaction [Vehicle Emissions results in increased cell death]], in HEK293 Cells (PMID 24113306)
- Curcumin inhibits the reaction [Vehicle Emissions promotes the reaction [Cisplatin results in increased cell death]], in HEK293 Cells (PMID 24113306)
- Curcumin inhibits the reaction [Vehicle Emissions results in increased cell death], in HEK293 Cells (PMID 24113306)
- [Vehicle Emissions co-treated with Biofuels] results in increased cell death, in Bronchi, Epithelial Cells, Cells, Cultured (PMID 30738890)
- Vehicle Emissions promotes the reaction [Cisplatin results in increased cell death], in HEK293 Cells (PMID 24113306)
- Vehicle Emissions results in increased cell death, in HEK293 Cells (PMID 24113306)
- Vehicle Emissions results in increased cell death, in U937 Cells (PMID 16263508)
- Vehicle Emissions results in increased cell death, in Lung, Bronchi, Epithelial Cells, Cell Line (PMID 26856867)
- Vehicle Emissions results in increased cell death, in Monocytes, Cells, Cultured (PMID 23236439)
- Vehicle Emissions results in increased cell death (PMID 27670152)
- Vehicle Emissions results in increased cell death, in Lung, Cell Line (PMID 32111854)
- Acetylcysteine inhibits the reaction [Vehicle Emissions results in increased cell population proliferation], in Pulmonary Alveoli, Epithelial Cells, Cell Line, Tumor (PMID 16455839)
- alpha-naphthoflavone inhibits the reaction [[Vehicle Emissions analog co-treated with Estradiol] results in decreased cell population proliferation], in MCF-7 Cells (PMID 15253042)
- alpha-naphthoflavone inhibits the reaction [Vehicle Emissions analog results in decreased cell population proliferation], in MCF-7 Cells (PMID 15253042)
- cobaltiprotoporphyrin inhibits the reaction [Vehicle Emissions analog results in decreased cell population proliferation], in Microvessels, Endothelial Cells (PMID 25620054)
- HMOX1 protein inhibits the reaction [Vehicle Emissions analog results in decreased cell population proliferation], in Microvessels, Endothelial Cells (PMID 25620054)
- manganese (III) meso-tetrakis(N-ethylpyridinium-2-yl)porphyrin inhibits the reaction [Vehicle Emissions results in increased cell population proliferation], in Pulmonary Alveoli, Epithelial Cells, Cell Line, Tumor (PMID 16455839)
- pyrazolanthrone inhibits the reaction [Vehicle Emissions results in increased cell population proliferation], in Pulmonary Alveoli, Epithelial Cells, Cell Line, Tumor (PMID 16455839)
- SN50 peptide inhibits the reaction [Vehicle Emissions results in increased cell population proliferation], in Pulmonary Alveoli, Epithelial Cells, Cell Line, Tumor (PMID 16455839)
- tin protoporphyrin IX promotes the reaction [Vehicle Emissions analog results in decreased cell population proliferation], in Microvessels, Endothelial Cells (PMID 25620054)
- [Vehicle Emissions analog co-treated with Estradiol] results in decreased cell population proliferation, in MCF-7 Cells (PMID 15253042)
- Vehicle Emissions analog results in decreased cell population proliferation, in Lung, Pulmonary Alveoli, Epithelial Cells, Cell Line (PMID 21842833)
- Vehicle Emissions analog results in decreased cell population proliferation, in Monocytes, Cell Line, Tumor (PMID 21842833)
- Vehicle Emissions analog results in decreased cell population proliferation, in Microvessels, Endothelial Cells (PMID 25620054)
- Vehicle Emissions analog results in decreased cell population proliferation, in MCF-7 Cells (PMID 15253042)
- Vehicle Emissions results in decreased cell population proliferation, in Cornea, Epithelial Cells, Cell Line (PMID 23722391)
- Vehicle Emissions results in decreased cell population proliferation, in Conjunctiva, Epithelial Cells, Cell Line (PMID 23722391)
- Vehicle Emissions results in decreased cell population proliferation, in Ear, Middle, Epithelial Cells, Cell Line (PMID 22209256)
- Vehicle Emissions results in decreased cell population proliferation, in Bronchi, Epithelial Cells, Cell Line (PMID 10696066, 19329556)
- Vehicle Emissions results in decreased cell population proliferation, in A549 Cells (PMID 25983017)
- Vehicle Emissions results in decreased cell population proliferation, in Thyroid Gland, Cell Line, Tumor (PMID 38098751)
- [Vehicle Emissions results in increased abundance of Particulate Matter] which results in decreased cell population proliferation, in Keratinocytes, Cell Line (PMID 31551408)
- [Vehicle Emissions results in increased abundance of Particulate Matter] which results in decreased cell population proliferation, in Foreskin, Epidermis, Keratinocytes, Cells, Cultured, Cell Nucleus (PMID 31551408)
- Vehicle Emissions results in increased cell population proliferation, in Pulmonary Alveoli, Epithelial Cells, Cell Line, Tumor (PMID 16455839)
- Fish Oils inhibits the reaction [[Vehicle Emissions results in increased abundance of Particulate Matter] which results in decreased cellular calcium ion homeostasis], in Keratinocytes, Cell Line, Intracellular Space (PMID 30669248)
- [Vehicle Emissions results in increased abundance of Particulate Matter] which affects cellular calcium ion homeostasis, in Keratinocytes, Cell Line, Intracellular Space (PMID 30669248)
- Acetylcysteine inhibits the reaction [[Vehicle Emissions results in increased abundance of Particulate Matter] which results in decreased cellular metabolic process], in A549 Cells (PMID 37832483)
- Acetylcysteine inhibits the reaction [[Vehicle Emissions results in increased abundance of Particulate Matter] which results in decreased cellular metabolic process], in Bronchi, Epithelial Cells, Cell Line, Transformed (PMID 37832483)
- [Cadmium Chloride results in increased abundance of Cadmium] inhibits the reaction [[Vehicle Emissions results in increased abundance of Particulate Matter] which results in increased cellular metabolic process], in Bronchi, Epithelial Cells, Cell Line, Transformed (PMID 38156290)
- Deferoxamine inhibits the reaction [[Vehicle Emissions results in increased abundance of Particulate Matter] which results in decreased cellular metabolic process], in A549 Cells (PMID 37832483)
- Deferoxamine inhibits the reaction [[Vehicle Emissions results in increased abundance of Particulate Matter] which results in decreased cellular metabolic process], in Bronchi, Epithelial Cells, Cell Line, Transformed (PMID 37832483)
- ferrostatin-1 inhibits the reaction [[Vehicle Emissions results in increased abundance of Particulate Matter] which results in decreased cellular metabolic process], in A549 Cells (PMID 37832483)
- ferrostatin-1 inhibits the reaction [[Vehicle Emissions results in increased abundance of Particulate Matter] which results in decreased cellular metabolic process], in Bronchi, Epithelial Cells, Cell Line, Transformed (PMID 37832483)
- MitoTEMPO inhibits the reaction [[Vehicle Emissions results in increased abundance of Particulate Matter] which results in decreased cellular metabolic process], in A549 Cells (PMID 37832483)
- MitoTEMPO inhibits the reaction [[Vehicle Emissions results in increased abundance of Particulate Matter] which results in decreased cellular metabolic process], in Bronchi, Epithelial Cells, Cell Line, Transformed (PMID 37832483)
- Vehicle Emissions affects cellular metabolic process, in Bronchi, Epithelial Cells, Cell Line, Transformed (PMID 39118833)
- [Vehicle Emissions co-treated with Minerals] results in decreased cellular metabolic process, in Bronchi, Epithelial Cells, Cell Line, Transformed (PMID 35189914)
- Vehicle Emissions results in decreased cellular metabolic process, in Bronchi, Epithelial Cells, Cells, Cultured (PMID 30738890)
- Vehicle Emissions results in decreased cellular metabolic process, in Lung, Cell Line (PMID 32111854)
- [[Vehicle Emissions results in increased abundance of Air Pollutants] which affects cellular metabolic process] which affects the abundance of 13-hydroperoxy-9,11-octadecadienoic acid, in Lung (PMID 37141245)
- [[Vehicle Emissions results in increased abundance of Air Pollutants] which affects cellular metabolic process] which affects the abundance of 13-hydroxy-9,11-octadecadienoic acid, in Lung (PMID 37141245)
- [[Vehicle Emissions results in increased abundance of Air Pollutants] which affects cellular metabolic process] which affects the abundance of Alanine, in Lung (PMID 37141245)
- [[Vehicle Emissions results in increased abundance of Air Pollutants] which affects cellular metabolic process] which affects the abundance of Arginine, in Lung (PMID 37141245)
- [[Vehicle Emissions results in increased abundance of Air Pollutants] which affects cellular metabolic process] which affects the abundance of Citrulline, in Lung (PMID 37141245)
